2,4-dienoyl-CoA reductase [(3E)-enoyl-CoA-producing], peroxisomal
KEGG ortholog K13237
Symbol: DECR2, SPS19
EC: 1.3.1.124

Pathways:
Peroxisome (map04146)
Peroxisome - yeast (map04149)

Functional classification:
Enzymes > 1. Oxidoreductases > 1.3  Acting on the CH-CH group of donors > 1.3.1  With NAD+ or NADP+ as acceptor > 1.3.1.124  2,4-dienoyl-CoA reductase [(3E)-enoyl-CoA-producing]

Genes in model organisms:
Homo sapiens (human): DECR2
Mus musculus (house mouse): Decr2
Saccharomyces cerevisiae (budding yeast): SPS19
Arabidopsis thaliana (thale cress): AT2G07640, SDRB
Rattus norvegicus (rat): Decr2
Danio rerio (zebrafish): decr2
Oryza sativa japonica (Japanese rice): 129493522

Cross-references:
COG: COG1028

References:
De Nys K et al. Characterisation of human peroxisomal 2,4-dienoyl-CoA reductase. Biochim Biophys Acta 1533:66-72 (2001) doi:10.1016/s1388-1981(01)00141-x
Gurvitz A et al. The Saccharomyces cerevisiae peroxisomal 2,4-dienoyl-CoA reductase is encoded by the oleate-inducible gene SPS19. J Biol Chem 272:22140-7 (1997) PMID:9268358
